SELENOI: pathway-derived functional interactions
Reactome functional interaction network. Organism: Homo sapiens.

- SELENOI is acted on by [expression control] SREBF2.